Zur regulon
Streptomyces griseus subsp. griseus NBRC 13350, RegPrecise 3

Biological process: Zinc homeostasis
Effector: Zinc ion, (Zn2+)
Regulator family: FUR
Regulator locus tag: SGR_5016
Regulog: Zur - Streptomycetaceae
Regulator type: Transcription factor
Regulation mode: repressor
Size: 10 genes in 3 operons
Method: comparative genomics reconstruction; positions are relative to the first gene's start codon

Regulated operons:
Operon znuA-znuC-znuB-zur
  Sites: TGTTGACAATCGTTTCCACTT at -39 (score 5); AGTTGAAAATGAGTGTCATGA at -17 (score 4.6)
  znuA (SGR_5019): Zinc ABC transporter, periplasmic-binding protein ZnuA
  znuC (SGR_5018): Zinc ABC transporter, ATP-binding protein ZnuC
  znuB (SGR_5017): Zinc ABC transporter, inner membrane permease protein ZnuB
  zur (SGR_5016): Zinc homeostasis transcriptional regulator Zur, Fur family
Operon rpmB2-rpsN2
  Site: ATATGGCAATGGTTTCCATTT at -58 (score 5.6)
  rpmB2 (SGR_545): LSU ribosomal protein L28p
  rpsN2 (SGR_544): SSU ribosomal protein S14p
Operon rpmG2-rpmE2-yciC-rpsR2
  Site: AAATGGAAACCATTGCCATAT at -31 (score 5.6)
  rpmG2 (SGR_546): LSU ribosomal protein L33p
  rpmE2 (SGR_547): LSU ribosomal protein L31p
  yciC (SGR_548): Putative metal chaperone, involved in Zn homeostasis, GTPase of COG0523 family
  rpsR2 (SGR_549): SSU ribosomal protein S18p
